Regulated entity: NODAL
Type: protein
Organism: Homo sapiens
Identifier: Q96S42
Protein name: Nodal homolog

Curated causal relations that act on it:
- TDGF1 (Protein Cripto) up-regulates the activity of NODAL by binding.
  Evidence (PMID 19874624; Homo sapiens; Regulation): Nodal effects are dependent upon interactions with Cripto, a small cysteine-rich extracellular protein that is attached to the plasma membrane through a glycosyl phosphatidyl inositol linkage. Cripto interacts with Nodal and ALK4, independently, and promotes the formation of a stable high affinity complex with activin type II receptors.